Relations of Homo sapiens PCDH20 in Comparative Toxicogenomics Database, through Pathway Commons
Pathway Commons computed the links between genes from records about chemicals. Many just mean that two genes share a chemical or a treatment in the cited papers.

PCDH20 has its expression controlled by NOG [PMID 27188386].
PCDH20 is affected by 8-Br-cAMP [PMID 22079614]; Arsenic Trioxide [PMID 26705709]; CGP 52608 [PMID 28238834]; Delta(9)-tetrahydrocannabinol [PMID 29691375]; N(alpha)-methyl-L-tryptophan [PMID 31054353]; N-methyl-4-phenylpyridinium [PMID 24810058]; all-trans-retinoic acid [PMID 21934132, 23724009]; benzo[a]pyrene [PMID 27901495]; boron molecular entity [PMID 30684454]; cyclosporin A [PMID 20106945]; cytarabine [PMID 21198554]; dorsomorphin [PMID 27188386]; doxorubicin [PMID 29803840]; entinostat [PMID 26272509, 27188386]; medroxyprogesterone acetate [PMID 20843944]; mercury dibromide [PMID 26272509, 27188386]; methylmercury chloride [PMID 23179753]; nickel atom [PMID 25583101]; niclosamide [PMID 36318118]; panobinostat [PMID 26272509, 27188386]; phenylmercury acetate [PMID 26272509, 27188386]; rotenone [PMID 29955902]; temozolomide [PMID 31758290]; trichostatin A [PMID 24935251]; triclosan [PMID 30510588].
PCDH20 is affected by tungsten molecular entity [PMID 28666766]; valproic acid [PMID 17963808, 19101580, 23179753, 24383497, 24935251, 25192806 and 4 more]; zoledronic acid [PMID 24714768].
PCDH20 is in a complex with RORA.